SERK genes are involved in several independent pathways
Arabidopsis SOMATIC EMBRYOGENESIS RECEPTOR KINASE Proteins Serve Brassinosteroid-Dependent and -Independent Signaling Pathways. Catherine Albrecht, et al. Plant Physiol. 2008 Sep;148(1):611-619. PMC2528080, F5

SERK genes are involved in several independent pathways. Model of pathways involving the five SERK genes (SERK1–SERK5) containing five LRRs (stripes) and one SPP (red square) domain as defined by . Shown are: BR pathway involving BRI1, SERK1, and SERK3 (; ; ); FLS2 pathway involving SERK3 essential to innate immunity (); pathway involving likely EMS1/EXS (; ), TPD1 (), and SERK1 and SERK2 mediating male sporogenesis (; ; C. Albrecht and S.C. de Vries, unpublished data); and pathway involving SERK3, SERK4, and probably an unidentified RLK leading to cell death control (; ; ). [See online article for color version of this figure.]

Automatic matches of the figure's words to Homo sapiens gene names (unchecked): BAK1
